UMP/CMP kinase
EC 2.7.4.14
Class: Transferases > Transferring phosphorus-containing groups > Phosphotransferases with a phosphate group as acceptor
Systematic name: ATP:(d)CMP/UMP phosphotransferase
Also called: cytidylate kinase (misleading); deoxycytidylate kinase (misleading); CTP:CMP phosphotransferase (misleading); dCMP kinase (misleading); deoxycytidine monophosphokinase (misleading); UMP-CMP kinase; ATP:UMP-CMP phosphotransferase; pyrimidine nucleoside monophosphate kinase; uridine monophosphate-cytidine monophosphate phosphotransferase

[Reaction]
(1) ATP + (d)CMP = ADP + (d)CDP
(2) ATP + UMP = ADP + UDP

[Reactions in KEGG]
ATP + 5-Fluorouridine monophosphate <=> ADP + 5-Fluorouridine diphosphate (R11891)
ATP + 5-Fluorodeoxyuridine monophosphate <=> ADP + 5-Fluorodeoxyuridine diphosphate (R11892)
ATP + CMP <=> ADP + CDP (R00512)
ATP + dCMP <=> ADP + dCDP (R01665)
ATP + UMP <=> ADP + UDP (R00158)

[Substrates]
ATP; dCMP; UMP

[Products]
ADP; dCDP; UDP

[Pathways]
Pyrimidine metabolism (map00240)
Drug metabolism - other enzymes (map00983)
Metabolic pathways (map01100)

[Comment]
This eukaryotic enzyme is a bifunctional enzyme that catalyses the phosphorylation of both CMP and UMP with similar efficiency. dCMP can also act as acceptor. Different from the monofunctional prokaryotic enzymes EC 2.7.4.25, (d)CMP kinase and EC 2.7.4.22, UMP kinase.

[Orthologs]
UMP-CMP kinase 2, mitochondrial (CMPK2, K13809): human CMPK2
UMP-CMP kinase (CMPK1, UMPK, K13800): human CMPK1; budding yeast URA6; Arabidopsis AT3G60180, AT4G25280, PYR6

[History]
EC 2.7.4.14 created 1961 as EC 2.7.4.5, transferred 1972 to EC 2.7.4.14, modified 1980, modified 2011

[References]
HURWITZ J. The enzymatic incorporation of ribonucleotides into polydeoxynucletide material. J Biol Chem 234:2351-8 (1959) PMID:14405566
Ruffner BW Jr and Anderson EP. Adenosine triphosphate: uridine monophosphate-cytidine monophosphate phosphotransferase from Tetrahymena pyriformis. J Biol Chem 244:5994-6002 (1969) PMID:5350952
Scheffzek K et al. Crystal structure of the complex of UMP/CMP kinase from Dictyostelium discoideum  and the bisubstrate inhibitor P1-(5'-adenosyl) P5-(5'-uridyl) pentaphosphate (UP5A) and Mg2+ at 2.2 A: implications for water-mediated specificity. Biochemistry 35:9716-27 (1996) PMID:8703943
Zhou L et al. Cloning, expression in Escherichia coli, and characterization of Arabidopsis thaliana UMP/CMP kinase. Plant Physiol 117:245-54 (1998) PMID:9576794
Van Rompay AR et al. Phosphorylation of deoxycytidine analog monophosphates by UMP-CMP kinase: molecular characterization of the human enzyme. Mol Pharmacol 56:562-9 (1999) PMID:10462544
